# (GlcNAc)2 (Man)15 (Asn)1
KEGG glycan G12626

## Properties
Mass: 2838.5 (Asn)
Composition: (GlcNAc)2 (Man)15 (Asn)1

## Pathways
Various types of N-glycan biosynthesis (map00513)
Metabolic pathways (map01100)

## Cross-references
GlyTouCan: G85791QD
